Enzyme: vesicle-fusing ATPase
EC 3.6.4.6
Class: Hydrolases > Acting on acid anhydrides > Acting on acid anhydrides to facilitate cellular and subcellular movement
Systematic name: ATP phosphohydrolase (vesicle-fusing)

## Reaction
- ATP + H2O = ADP + phosphate

## Substrates
- ATP; H2O

## Products
- ADP; phosphate

## Comment
- A large family of ATP-hydrolysing enzymes involved in the heterotypic fusion of membrane vesicles with target membranes and the homotypic fusion of various membrane compartments. They belong to the AAA-type (_A_TPase _a_ssociated with a variety of cell _a_ctivities) ATPase superfamily. They include peroxin, which apparently is involved in Zellweger's syndrome.

## Orthologs
- vesicle-fusing ATPase (NSF, SEC18, K06027): human NSF; budding yeast SEC18; Arabidopsis NSF

## History
- EC 3.6.4.6 created 2000

## References
- Confalonieri F and Duguet M. A 200-amino acid ATPase module in search of a basic function. Bioessays 17:639-50 (1995) PMID:7646486
- Imamura A et al. Temperature-sensitive mutation in PEX1 moderates the phenotypes of peroxisome deficiency disorders. Hum Mol Genet 7:2089-94 (1998) PMID:9817926
- Babst M et al. The Vps4p AAA ATPase regulates membrane association of a Vps protein complex required for normal endosome function. EMBO J 17:2982-93 (1998) PMID:9606181
